EC 1.3.8.1, butyryl-CoA dehydrogenase (SABIO-RK enzyme)
Other names: butanoyl-CoA:electron-transfer flavoprotein 2,3-oxidoreductase; butyryl dehydrogenase; unsaturated acyl-CoA reductase; ethylene reductase; enoyl-coenzyme A reductase; unsaturated acyl coenzyme A reductase; butyryl coenzyme A dehydrogenase; short-chain acyl CoA dehydrogenase; short-chain acyl-coenzyme A dehydrogenase; 3-hydroxyacyl CoA reductase; butanoyl-CoA:(acceptor) 2,3-oxidoreductase
Class: Oxidoreductases > Acting on the CH-CH group of donors > With a flavin as acceptor

Reactions measured:
- O2 + 2-Methylbutanoyl-CoA <-> 2 H2O + 2-Methylbut-2-enoyl-CoA
- FAD + Propanoyl-CoA <-> Acryloyl-CoA + FADH2
- NAD+ + Butanoyl-CoA <-> NADH + H+ + Crotonoyl-CoA
- FAD + Butanoyl-CoA <-> Crotonoyl-CoA + FADH2
- Butanoyl-CoA + Acceptor <-> Crotonoyl-CoA + Reduced acceptor
- O2 + 2-Methylpropanoyl-CoA <-> 2 H2O + 2-Methylprop-2-enoyl-CoA
- FAD + Hexanoyl-CoA <-> FADH2 + trans-Hex-2-enoyl-CoA
- Hexanoyl-CoA + Acceptor <-> trans-Hex-2-enoyl-CoA + Reduced acceptor
- Octanoyl-CoA + Acceptor <-> trans-Oct-2-enoyl-CoA + Reduced acceptor
- Propanoyl-CoA + 2,6-Dichloroindophenol <-> Acryloyl-CoA + Reduced 2,6-dichlorophenolindophenol
- Butanoyl-CoA + 2,6-Dichloroindophenol <-> Crotonoyl-CoA + Reduced 2,6-dichlorophenolindophenol
- 2,6-Dichloroindophenol + Pentanoyl-CoA <-> trans-Pent-2-enoyl-CoA + Reduced 2,6-dichlorophenolindophenol
- Hexanoyl-CoA + 2,6-Dichloroindophenol <-> trans-Hex-2-enoyl-CoA + Reduced 2,6-dichlorophenolindophenol
- 2,6-Dichloroindophenol + Heptanoyl-CoA <-> trans-Hept-2-enoyl-CoA + Reduced 2,6-dichlorophenolindophenol
- Octanoyl-CoA + 2,6-Dichloroindophenol <-> trans-Oct-2-enoyl-CoA + Reduced 2,6-dichlorophenolindophenol
- FAD + Pentanoyl-CoA <-> FADH2 + trans-Pent-2-enoyl-CoA